Pathway: coenzyme A biosynthesis
Organism: Teredinibacter turnerae (strain ATCC 39867 / T7901)

Class: Cofactor biosynthesis

Sub-pathway: CoA from (R)-pantothenate
Step 1 of 5: Type III pantothenate kinase, gene coaX (TERTU_0867), UniProt C5BPP8, EC 2.7.1.33
  (R)-pantothenate + ATP = (R)-4'-phosphopantothenate + ADP + H(+) [RHEA:16373]
  Cofactors: NH4(+), K(+)
  Location: Cytoplasm
  Evidence for the pathway: by sequence model
Step 4 of 5: Phosphopantetheine adenylyltransferase, gene coaD (TERTU_0246), UniProt C5BLM4, EC 2.7.7.3
  (R)-4'-phosphopantetheine + ATP + H(+) = 3'-dephospho-CoA + diphosphate [RHEA:19801]
  Cofactors: Mg(2+)
  Location: Cytoplasm
  Evidence for the pathway: by sequence model
